Pathway figure: Outline of the catalytic cycles of oxidoreductases
Paper: Nutrigenomics-Associated Impacts of Nutrients on Genes and Enzymes With Special Consideration of Aromatase. Helena Jenzer, et al. Front Nutr. 2020;7:37. PMC7161344, F4
Candidate Homo sapiens genes, from OCR of the figure and alias matching: LPO, CPD

Caption: Outline of the catalytic cycles of oxidoreductases. (A) Hydroxylation of substrates of aromatase requires the activation of oxygen. This activation is promoted by the heme prosthetic porphyrin ring system. An electron transfer reduces the ferric to the ferrous intermediate state, which enables iron to bind dioxygen. Another electron transfer induces a rearrangement of the highly electron-dense π-system and cleavage of the O-O bond. One of the oxygens is protonated and liberated as water. The remaining oxygen is configured as ferryl intermediate which extracts a hydrogen atom from the substrate. A transient radical of the substrate thus formed captures the OH group from the enzyme intermediate to end up as hydroxylated substrate. With the permission of Berg et al. (). (B) Pathways in lactoperoxidase-catalyzed H2O2 metabolism. I− reacts with compound I by direct 2e− transfer. The normal peroxidatic cycle includes ferric lactoperoxidase -> compound I -> compound II -> ferric lactoperoxidase. H2O2 in excess leads to formation of compound III and reconversion to the resting enzyme via the ferrous state. Compound III pathway is combined with irreversible inactivation of the enzyme. The conceivable structures of the heme moieties of lactoperoxidase's ground state and intermediate enzymatic compounds show a movement of iron out of plane (not depicted) (, ).
